adenine and adenosine salvage III (PW002072)

Organism: Escherichia coli K-12 MG1655
Source: ECMDB

Reactions of these enzymes among the pathway's metabolites:
1. Adenine + Phosphoribosyl pyrophosphate => Pyrophosphate + Adenosine monophosphate; enzyme: Adenine phosphoribosyltransferase (apt)

Proteins:
AMP nucleosidase (amn, b1982, P0AE12); Adenine phosphoribosyltransferase (apt, b0469, P69503); Nucleoside permease nupC (nupC, b2393, P0AFF2); Nucleoside permease nupG (nupG, b2964, P0AFF4); Riboflavin synthase alpha chain (ribE, b1662, P0AFU8)

Metabolites:
Adenine; Adenosine; Adenosine monophosphate; D-Ribose-5-phosphate; Hydrogen ion; Magnesium; Phosphoribosyl pyrophosphate; Water; beta-D-ribofuranose